MNXR193025: reaction in the MetaNetX namespace

Reaction: (2S)-2-(carboxyamino)-3-(methylamino)propanoate + H(+) = 1-methyl-2-oxoimidazolidine-4-carboxylate + H2O
Mass and charge balanced.
Compounds:
- (2S)-2-(carboxyamino)-3-(methylamino)propanoate (MNXM1132300; metacycM:CPD-23033), C5H8N2O4, charge -2, SMILES CNC[C@H](NC(=O)[O-])C(=O)[O-]
- H(+) (MNXM1; mnx:PROTON), H, charge 1, SMILES [H+]
- 1-methyl-2-oxoimidazolidine-4-carboxylate (MNXM1132301; metacycM:CPD-23034), C5H7N2O3, charge -1, SMILES CN1CC(C(=O)[O-])NC1=O
- H2O (WATER; mnx:WATER), H2O, charge 0, SMILES [H]O[H]

The same reaction in each source database:
- MetaCyc RXN-21303: 1-methyl-2-oxoimidazolidine-4-carboxylate + H2O => (2S)-2-(carboxyamino)-3-(methylamino)propanoate + H+
